Mia (MGI:MGI:109615)
Organism: Mus musculus
Type: Gene Ontology causal activity model

Annotated activities:
- Mia acts causally upstream of or within extracellular matrix organization [mutant phenotype: PMID 11839810]
- Mia acts causally upstream of or within cell-matrix adhesion [mutant phenotype: PMID 11839810]
Other statements:
- Mia (located in extracellular region) [author statement supported by traceable reference: PMID 11839810]